Automatic matches of the figure's words to Homo sapiens gene names (unchecked): PTPN11, PIK3CA, PIK3CB, IRS4, PIK3CD, PIK3R6, PIK3R4, STAT3, PIK3R3, JAK2, IRS1, MAPK3, IRS2, PIK3R5, PIK3CG, SNAI1, MAPK1

Caption: Intracellular signaling pathways regulated by the leptin receptor (LepRb) in the central nervous system. Four primary intracellular signaling pathways emanates from LepRb: signal transducer and activator of transcription (STAT) 3 and STAT5 proteins, the extracellular signal-related kinase (ERK) and phosphoinositol-3 kinase (PI3K). Each pathway is activated by phosphorylation of specific tyrosine residues in ObRb. The four signaling pathways are implicated in leptin regulation of energy homeostasis. In contrast, leptin control of renal sympathetic nerve activity (SNA) and arterial pressure occur through PI3K signaling.
Paper: PI3K signaling: A key pathway in the control of sympathetic traffic and arterial pressure by leptin. Shannon M. Harlan, et al. Mol Metab. 2013 Apr;2(2):69-73. PMC3817392, F1
Pathway figure: Intracellular signaling pathways regulated by the leptin receptor (LepRb) in the central nervous system
